Caption: The results obtained in this study and the distribution of relevant genes imply the occurrence of three types of nucleoside degradation pathways in halophilic archaea. The three metabolic routes are with NMP phosphorylase and Rubisco (a), with Rubisco but without NMP phosphorylase (b), without Rubisco or NMP phosphorylase but with RuBP phosphatase and Ru1P aldolase (c).
Paper: A non-carboxylating pentose bisphosphate pathway in halophilic archaea. Takaaki Sato, et al. Commun Biol. 2022;5:1290. PMC9700705, F5
Pathway figure: Nucleoside degradation networks in halophilic archaea
